Ortholog: nitrate/nitrite transport system ATP-binding protein
KEGG ortholog K15578
Symbol: nrtC, nasD
EC: 7.3.2.4

## Pathways
- Nitrogen metabolism (map00910)
- ABC transporters (map02010)

## Modules
- Nitrate assimilation (M00615)

## Functional classification
- KEGG Orthology (KO) > Brite Hierarchies > Protein families: signaling and cellular processes > Transporters
- Enzymes > 7. Translocases > 7.3  Catalysing the translocation of inorganic anions and their chelates > 7.3.2  Linked to the hydrolysis of a nucleoside triphosphate > 7.3.2.4  ABC-type nitrate transporter
- Transporters > ABC transporters, prokaryotic type > Mineral and organic ion transporters > Nitrate/nitrite transporter

## Genes in model organisms
- Synechocystis sp. PCC 6803: nrtC

## Cross-references
- COG: COG0715 COG1116
- GO: 0015112
- TC: 3.A.1.16.1 3.A.1.16.4

## References
- Omata T et al. Identification and characterization of a gene cluster involved in nitrate transport in the cyanobacterium Synechococcus sp. PCC7942. Mol Gen Genet 236:193-202 (1993) PMID:8437564
- Maeda S and Omata T. Substrate-binding lipoprotein of the cyanobacterium Synechococcus sp. strain PCC 7942 involved in the transport of nitrate and nitrite. J Biol Chem 272:3036-41 (1997) PMID:9006953
- Frias JE et al. Nitrate assimilation gene cluster from the heterocyst-forming cyanobacterium Anabaena sp. strain PCC 7120. J Bacteriol 179:477-86 (1997) PMID:8990301
